# potassium-dependent mechanosensitive channel
KEGG ortholog K05802
Symbol: mscK, kefA, aefA

Functional classification
* KEGG Orthology (KO) > Brite Hierarchies > Protein families: signaling and cellular processes > Transporters
* Transporters > Other transporters > Pores ion channels

Genes in model organisms
* Escherichia coli K-12 MG1655: mscK
* Pseudomonas aeruginosa PAO1: PA1408, PA5022

Cross-references
* COG: COG3264
* GO: 0008381
* TC: 1.A.23.1.1

References
* Pivetti CD et al. Two families of mechanosensitive channel proteins. Microbiol Mol Biol Rev 67:66-85, table of contents (2003) PMID:12626684
